Enzyme class EC 1.16.-.-: Oxidoreductases > Oxidizing metal ions

Members:

- EC 1.16.1.-: With NAD(+) or NADP(+) as acceptor
- EC 1.16.3.-: With oxygen as acceptor
- EC 1.16.5.-: With a quinone or similar compound as acceptor
- EC 1.16.8.-: With a flavin as acceptor
- EC 1.16.9.-: With a copper protein as acceptor
- EC 1.16.98.-: With other known acceptors
- EC 1.16.99.-: With other acceptors
- EC 1.16.2.1: iron--cytochrome-c reductase. Fe(3+) + Fe(II)-[cytochrome c] = Fe(2+) + Fe(III)-[cytochrome c]
